CCNE1
Organism: Homo sapiens

Complexes listed under this subunit:
1. CyclinE1/CDK3: CCNE1, CDK3 [PDB, SIGNOR; PDB:8h4r, PDB:7xqk]
2. E2F4-p107-cyclinE complex: CCNE1, RBL1, E2F4 [CORUM, Compleat; PMID 12096339]